SHPK (Homo sapiens): relations recorded in Comparative Toxicogenomics Database
This database curates links between chemicals and genes. Its gene-to-gene pairs are inferred by rule, often only because both genes are linked to the same chemical, so the cited papers may not show a direct effect.

SHPK has its state changed by AQP7 [PMID 11972053, 32406909]; AQP9 [PMID 11972053, 19341753, 32406909]; AS3MT [PMID 28537708, 32406909]; CTSL [PMID 23968587, 32406909]; GSTO1 [PMID 16930657, 32406909]; PNP [PMID 12928150, 19248796, 32406909]; SLCO1B1 [PMID 16479312, 32406909].
SHPK is affected by 2,4-dibromophenyl 2,4,6-tribromophenyl ether [PMID 31675489]; 2-methylcholine [PMID 21179406]; 3,3',5,5'-tetrabromobisphenol A [PMID 31675489]; CGP 52608 [PMID 28238834]; N(alpha)-methyl-L-tryptophan [PMID 31054353]; acrylamide [PMID 28959563, 32763439]; aflatoxin B1 [PMID 27153756]; arsenite(3-) [PMID 32406909]; benzo[a]pyrene [PMID 32234424]; bisphenol A [PMID 31601247, 37567409]; copper(II) sulfate [PMID 19549813]; decabromodiphenyl ether [PMID 31675489]; fulvestrant [PMID 31601247]; hydrogen peroxide [PMID 20044591]; leflunomide [PMID 28988120]; lithium chloride [PMID 23527032]; sodium arsenite [PMID 30528433]; valproic acid [PMID 29501571].
SHPK is in a complex with G3BP1; RORA.